Insulin receptors in endothelial cells co-localize with cavaolae, and insulin signaling in endothelial cells leads to two downstream signaling pathways
The Endothelium in Diabetes: its role in insulin access and diabetic complications. Cathryn M Kolka, et al. Rev Endocr Metab Disord. ;14(1):13-19. PMC3593803, F1

Insulin receptors in endothelial cells co-localize with cavaolae, and insulin signaling in endothelial cells leads to two downstream signaling pathways. Activation of the ERK pathway leads to ET-1 release, causing vasoconstriction in vascular smooth muscle cells, and the PI3K pathway leads to NO release and vasodilation. Studies have also shown that insulin binding to the insulin receptor is required for transcytosis of cavaeloe, possibly for translocation of insulin from the plasma to the interstitial space. (Image created in powerpoint)

Automatic matches of the figure's words to Homo sapiens gene names (unchecked): PIK3R3, PIK3R6, MAPK1, NOS3, PIK3CG, PIK3CD, PIK3R5, AKT2, AKT3, MAPK3, PIK3CB, PIK3R4, AKT1, PIK3CA, EDN1
